Type: protein
Organism: Homo sapiens

Targets:
[this protein] up-regulates Cell_growth (phenotype) (indirect). PMID 23426362
[this protein] increases the expression of MUC4 by transcriptional regulation. PMID 19757157
[this protein] increases the expression of PRKCA by transcriptional regulation. PMID 16297876, PMID 26010542

Regulator: ELK1
Identifier: P19419
Protein name: ETS domain-containing protein Elk-1